Compound: 1,3-alpha-D-Mannosyl-(1,2-N-acetyl-alpha-D-glucosaminyl)-1,2-alpha-D-mannosyl-1,2-alpha-D-mannosyl-D-mannose
KEGG compound C04923

Properties:
* Formula: C32H55NO26
* Exact mass: 869.3012
* Mol weight: 869.77

Reactions:
* UDP-N-acetyl-alpha-D-glucosamine + 1,3-alpha-D-Mannosyl-1,2-alpha-D-mannosyl-1,2-alpha-D-mannosyl-D-mannose <=> UDP + 1,3-alpha-D-Mannosyl-(1,2-N-acetyl-alpha-D-glucosaminyl)-1,2-alpha-D-mannosyl-1,2-alpha-D-mannosyl-D-mannose (R04619, EC 2.4.1.138)

Comment:
* Same as: G07376

Cross-references:
* PubChem: 7469
* ChEBI: 29111
* NIKKAJI: J2.754.532G
